Enzyme class EC 4.5.-.-: Lyases > Carbon-halide lyases

Members:

- EC 4.5.1.-: Carbon-halide lyases
